Caption: Metabolite names in black were detected in urine samples via FIA-MS. Metabolite names shown in bold represent differentially expressed metabolites and their associated abundance plot (25th to 75th percentile, relative to creatinine) in NOC (blue), sham (red) and SBS-ALD (green) animals, pre-multiple testing correction. *P < 0.05 NOC vs. SBS-ALD, **P < 0.01 NOC vs. SBS-ALD, ***P < 0.001 NOC vs. SBS-ALD, ^P < 0.05 sham vs. SBS-ALD, ^^P < 0.01 vs. SBS-ALD, ^^^P < 0.001 vs. SBS-ALD; black symbols representative uncorrected P value testing, red symbols represent significant metabolites following Bonferroni testing. N = 5–6/group.
Paper: Unravelling the metabolic impact of SBS-associated microbial dysbiosis: Insights from the piglet short bowel syndrome model. Prue M. Pereira-Fantini, et al. Sci Rep. 2017;7:43326. PMC5322370, F4
Pathway figure: Unravelling the metabolic impact of SBS-associated microbial dysbiosis: Insights from the piglet short bowel syndrome model
